Reaction: Acetyl-CoA + Oxaloacetate <-> Acetate + Oxaloacetyl-CoA (SABIO-RK)

Acetobacter aceti: succinyl-CoA:acetate CoA-transferase (EC 2.8.3.18).
  - Oxaloacetate + Acetyl-CoA => Oxaloacetyl-CoA + Acetate; rate law Michaelis-Menten; recombinant; pH 8, 25 °C; concentration(Acetyl-CoA) 0.001 M, kcat/Km(Oxaloacetate) 8.8 M^-1 s^-1, kcat 0.083 s^-1, Km(Oxaloacetate) 0.0094 M